Organism: Homo sapiens
Source: CORUM
Cell line: HeLa cells
Purification: mass spectrometry studies of complexes; western blot; fluorescence microscopy
Reference: PMID 26496610

Subunits (2):
- TUBB6 (tubulin beta 6 class V): Tubulin beta-6 chain
- TUBG1 (tubulin gamma 1): Tubulin gamma-1 chain

Complex: TUBB6-TUBG1 complex
Beta-tubulin isotype TUBB6 controls both microtubule and actin dynamics in osteoclasts and is therefore key for cytoskeleton organization in osteoclasts and bone resorption (PMID: 34869381). TUBB6 was found to interact with TUBG1 (PMID: 26496610), an important component of centrosomes that has been shown to be required for their function, structure, and replication (PMID: 37685969).
Functions: centrosome; cytoskeleton organization; gamma-tubulin binding; beta-tubulin binding
